Skeletal Muscle Metabolism: Origin or Prognostic Factor for Amyotrophic Lateral Sclerosis (ALS) Development?
Skeletal Muscle Metabolism: Origin or Prognostic Factor for Amyotrophic Lateral Sclerosis (ALS) Development?. Cyril Quessada, et al. Cells. 2021 Jun;10(6):1449. PMC8226541, F2

Altered energy metabolism in ALS skeletal muscle. In skeletal muscle, glucose enters into the cell through the GLUT4 transporter. It is then either stored as glycogen (not shown) or phosphorylated to give rise to pyruvate, the final product of glycolysis. Once formed, pyruvate enters into the mitochondria through a series of specific carriers (outer membrane: VDAC, inner membrane: MPC). In the mitochondria, pyruvate is oxidized into acetyl-CoA by PDH before entering the Krebs cycle to produce energy. Fatty acids enter the cell via FAT/CD36 transporters and get into the mitochondrial matrix thanks to CPT1 where β-oxidation will begin and produce acetyl-CoA which produces energy once in the Krebs cycle. In ALS, the oxidative pathway is greatly enhanced while the glycolytic pathway is reduced by abnormal induction of PDK4 in skeletal muscle which inactivates PDH by phosphorylation. PDK4 is believed to be at the root of this energy imbalance. Ac-CoA: acetyl-coenzyme A; CPT1: carnitine palmitoyltransferase 1; FAT/CD36: fatty acid translocase/cluster of differentiation 36; GLUT4: Glucose transporter type 4; MPC: mitochondria pyruvate carrier, PDH: pyruvate deshydrogenase; PDK4: pyruvate deshydrogenase kinase 4; VDAC: voltage-gated anionic channel.
